Relations of Homo sapiens MIR761 in Comparative Toxicogenomics Database, through Pathway Commons

MIR761 is affected by arsenite(3-) [PMID 22728250]; paraquat [PMID 28619522].